KMT5B (suppressor of variegation 4-20 homolog 1 (Drosophila))
Signalling relations curated in SPIKE. Organism: Homo sapiens.

Downstream: KMT5B inhibits (-) H4 by methylation, acting on H4C15 [Fraga 2005, PMID 15765097] [Allis 2007, PMID 18022353]
Downstream: KMT5B activates (+) H4C16 by methylation [Huertas 2009, PMID 19218832]
Downstream: KMT5B activates (+) the regulation of TP53BP1 by H4 by methylation, acting on H4C15 [Sanders 2004, PMID 15550243]
Downstream: KMT5B activates (+) the regulation of TP53BP1 by H4C16 by methylation, acting on H4C16 [Sanders 2004, PMID 15550243]
Downstream: KMT5B activates (+) H4 by methylation, acting on H4C15 [Huertas 2009, PMID 19218832]
Interacts with: YWHAG (Y2H) [PMID 17145710]; YWHAQ (Y2H) [PMID 17145710, 17353931]